Pathway: biotin biosynthesis
Organism: Paraburkholderia phytofirmans (strain DSM 17436 / LMG 22146 / PsJN) (Burkholderia phytofirmans)

Class: Cofactor biosynthesis

Member: 8-amino-7-oxononanoate synthase, gene bioF (Bphyt_0446), UniProt B2SWS7, EC 2.3.1.47
  6-carboxyhexanoyl-[ACP] + L-alanine + H(+) = (8S)-8-amino-7-oxononanoate + holo-[ACP] + CO2 [RHEA:42288]
  Cofactors: pyridoxal 5'-phosphate
  Function: Catalyzes the decarboxylative condensation of pimeloyl-[acyl-carrier protein] and L-alanine to produce 8-amino-7-oxononanoate (AON), [acyl-carrier protein], and carbon dioxide.
  Evidence for the pathway: by sequence model

Sub-pathway: biotin from 7,8-diaminononanoate
Step 2 of 2: Biotin synthase, gene bioB (Bphyt_0444), UniProt B2SWS5, EC 2.8.1.6
  (4R,5S)-dethiobiotin + (sulfur carrier)-SH + 2 reduced [2Fe-2S]-[ferredoxin] + 2 S-adenosyl-L-methionine = (sulfur carrier)-H + biotin + 2 5'-deoxyadenosine + 2 L-methionine + 2 oxidized [2Fe-2S]-[ferredoxin] [RHEA:22060]
  Cofactors: [4Fe-4S] cluster, [2Fe-2S] cluster
  Evidence for the pathway: by sequence model
